Organism: Homo sapiens

Regulation collected from pathway and interaction resources:
1. MYCN (N-myc proto-oncogene protein) activates (majority of sources) or inhibits [this gene product] [TransmiR; PMID 27167114]

Target: hsa-miR-1307-5p
Identifier: MIMAT0022727